Relations of Homo sapiens MAP3K7 in INOH, through Pathway Commons
Pathway Commons derived these pairs by rule from the database's reactions. Any PMIDs belong to those reactions, and may not test the pair. Where INOH names a whole class, such as kinases, every member is listed, tested or not.

MAP3K7 changes the state of AKT1 [PMID 13678960, 15996891, 16303314]; AKT2 [PMID 13678960, 15996891, 16303314]; AKT3 [PMID 13678960, 15996891, 16303314]; NLK [PMID 10391247, 10488343, 12482967, 12556497, 15473860, 17952062 and 1 more].
MAP3K7 controls phosphorylation of AKT1 [PMID 15996891, 16303314]; AKT2 [PMID 15996891, 16303314]; AKT3 [PMID 15996891, 16303314]; MAP2K1 [PMID 12217523, 12620219, 14665666]; MAP2K2 [PMID 12217523, 12620219, 14665666]; MAP2K3 [PMID 8533096, 8622669, 8663074, 8974401, 9639556, 9712898 and 14 more]; MAP2K4 [PMID 7600582, 7992057, 8533096, 8631303, 8910292, 9305638 and 19 more]; MAP2K5 [PMID 12217523, 12620219, 14665666]; MAP2K6 [PMID 8533096, 8622669, 8663074, 8974401, 9362518, 9564042 and 29 more]; MAP2K7 [PMID 8533096, 11390361, 12217523, 12620219, 14665666, 15837794 and 2 more].
MAP3K7 controls transport of NLK [PMID 10488343, 12556497, 15473860].
MAP3K7 is in a complex with TAB3 [PMID 14743216, 17098202].